Organism: Mus musculus

Ligands in cell-cell communication lists:
- Rln3 (Relaxin-3): listed by Baccin 2020, Cain 2020, CellChatDB v2, CellTalkDB, ConnectomeDB2025, LIANA mouse consensus, NicheNet v1, OmniPath ligrecextra, Skelly 2018; RLN signalling; secreted signaling; KEGG: mmu04080; inferred from the human pair; stimulation; secreted ligand; curators' verdict: not expressed; PMID 27245781, 15367576, 20159943, 14522968, 18434306, 22257012, 25761609, 24615237, 24641548, 17351017
- Insl5 (Insulin-like peptide INSL5): listed by Baccin 2020, Cain 2020, CellChatDB v2, LIANA mouse consensus, NicheNet v1, OmniPath ligrecextra, Skelly 2018; RLN signalling; secreted signaling; KEGG: mmu04080; inhibition; secreted ligand; curators' verdict: not expressed; PMID 18582868, 15525639, 25761609
- Rln1 (Prorelaxin 1): listed by CellChatDB v2, LIANA mouse consensus, NeuronChatDB; RLN signalling; secreted signaling; KEGG: mmu04080; Neuropeptide
- Insl3 (Insulin-like 3): listed by CellChatDB v2, LIANA mouse consensus; RLN signalling; secreted signaling; KEGG: mmu04080
- A2RTV8: listed by OmniPath ligrecextra; stimulation; PMID 20159943, 16411781, 32103204, 24641548
- Agt (Angiotensinogen): listed by NicheNet v1; predicted
- Anxa1 (Annexin A1): listed by NicheNet v1; predicted
- Apln (Apelin): listed by NicheNet v1; predicted
- App (Amyloid-beta precursor protein): listed by NicheNet v1; predicted
- C3 (Complement C3): listed by NicheNet v1; predicted
- Ccl19 (C-C motif chemokine 19): listed by NicheNet v1; predicted
- Ccl20 (C-C motif chemokine 20): listed by NicheNet v1; predicted
- Ccl21a (C-C motif chemokine 21a): listed by NicheNet v1; predicted
- Ccl25 (C-C motif chemokine 25): listed by NicheNet v1; predicted
- Ccl28 (C-C motif chemokine 28): listed by NicheNet v1; predicted
- Ccl5 (C-C motif chemokine 5): listed by NicheNet v1; predicted
- Cort (Cortistatin): listed by NicheNet v1; predicted
- Cxcl1 (Growth-regulated alpha protein): listed by NicheNet v1; predicted
- Cxcl10 (C-X-C motif chemokine 10): listed by NicheNet v1; predicted
- Cxcl11 (C-X-C motif chemokine 11): listed by NicheNet v1; predicted
- Cxcl12 (Stromal cell-derived factor 1): listed by NicheNet v1; predicted
- Cxcl13 (C-X-C motif chemokine 13): listed by NicheNet v1; predicted
- Cxcl16 (C-X-C motif chemokine 16): listed by NicheNet v1; predicted
- Cxcl2 (C-X-C motif chemokine 2): listed by NicheNet v1; predicted
- Cxcl5 (C-X-C motif chemokine 5): listed by NicheNet v1; predicted
- Cxcl9 (C-X-C motif chemokine 9): listed by NicheNet v1; predicted
- Gal (Galanin peptides): listed by NicheNet v1; predicted
- Gm13306: listed by NicheNet v1; predicted
- Hc: listed by NicheNet v1; predicted
- Hebp1 (Heme-binding protein 1): listed by NicheNet v1; predicted
- Kng1 (Kininogen-1): listed by NicheNet v1; predicted
- Nms (Neuromedin-S): listed by NicheNet v1; predicted
- Nmu (Neuromedin-U): listed by NicheNet v1; predicted
- Npb (Neuropeptide B): listed by NicheNet v1; predicted
- Npw: listed by NicheNet v1; predicted
- Npy (Pro-neuropeptide Y): listed by NicheNet v1; predicted
- Pdyn (Proenkephalin-B): listed by NicheNet v1; predicted
- Penk (Proenkephalin-A): listed by NicheNet v1; predicted
- Pf4 (Platelet factor 4): listed by NicheNet v1; predicted
- Pmch (Pro-MCH): listed by NicheNet v1; predicted
- Pnoc (Prepronociceptin): listed by NicheNet v1; predicted
- Pomc (Pro-opiomelanocortin): listed by NicheNet v1; predicted
- Ppbp: listed by NicheNet v1; predicted
- Ppy (Pancreatic polypeptide prohormone): listed by NicheNet v1; predicted
- Pyy (Peptide YY): listed by NicheNet v1; predicted
- Q5RL10: listed by OmniPath ligrecextra; PMID 16411781
- Saa1 (Serum amyloid A-1 protein): listed by NicheNet v1; predicted
- Sst (Somatostatin): listed by NicheNet v1; predicted

Receptor: Rxfp3
Protein name: Relaxin-3 receptor 1